Pathway figure: Correction To: Signaling pathways in obesity: mechanisms and therapeutic interventions
Paper: Correction To: Signaling pathways in obesity: mechanisms and therapeutic interventions. Xue Wen, et al. Signal Transduct Target Ther. 2022;7:369. PMC9587054, F3
Possible Homo sapiens genes, matched automatically to the figure's text: LTBP3, GDF3, ALK, PGC, GDF15, RET, GFRAL, UCP1, ADRB3, POMC, NPY, AGRP
Possible Mus musculus genes, matched automatically to the figure's text: Ltbp3, Smad2, Smad3, Smad4, Tgfbr1, Tgfbr3, Gdf3, Alk, Smad5, Smad1, Pgc, Gdf15, Ret, Gfral, Ucp1, Adrb3, Pomc, Npy, Agrp

Caption: TGF-β and AMPK signaling pathways in obesity pathogenesis. The TGF-β superfamily consists of TGF-β1-3, GDFs, BMPs, etc., which play a diverse role in the development of obesity. TGF-β shows dual effects on adipogenesis/adipocyte differentiation. TGF-β inhibits MSC adipocyte commitment by phosphorylating and suppressing PPARγ and C/EBPs expression, through Smad3 signaling. However, pulsed TGF-β1 administration during the commitment phase shows a promotion effect on adipogenesis in MSC by down-regulating SERPINB2 expression. In adipocytes, TGF-β signaling is involved in adipose tissue dysfunction by enhancing the expression of myofibroblast signature genes. The role of TGF-β in BAT-associated thermogenesis is also controversial. Activation of TGF-β signaling by LTBP3 promotes WAT browning by modulating UCP1 expression, while hepatic TGF-β signaling contributes to HFD-induced steatosis and obesity by reducing mitochondrial respiration and inhibiting white-to-beige fat conversion. In addition, SRF - MRTF - axis which transcriptionally enhances the TGF-β but attenuates BMP signaling pathway suppresses brown adipogenesis. TGF-β/Smad3 signaling also plays a negative role in insulin sensitivity by suppressing PGC-1α expression in adipose tissue. BMP seems to play a contrary role to TGF- β in the regulation of insulin sensitivity by up-regulating PPARγ expression. Similar to TGF- β, the role of BMP in BAT-associated thermogenesis is inconsistent. BMP4 promotes WAT browning and this process is inhibited by Gremlin-1. However, BMP-4 signaling during the terminal differentiation phase can impair the acquisition of a mature brown adipocyte phenotype. GDF15, another member of TGF-β superfamily, was identified as a potential target for the treatment of obesity. By interacting with GFRAL and followed by the activation of AKT-, ERK-, and PLC-PKC signaling pathway, GDF15 stimulates lipolysis by up-regulating Adrb3, ATGL, and HSL expressions. It also inhibits food intake in a CNS-dependent manner via an unknown mechanism. AMPK is a heterotrimer complex. It is activated by adiponectin, ghrelin, etc. in CNS and LKB1 and CaMKKβ in peripheral tissue, and inactivated by GLP-1, leptin, etc. in CNS and PP2Cα in peripheral tissue. Activation of AMPK in CNS results in hyperphagia, insulin resistance, decreased thermogenesis, and weight gain. While, in adipocytes, it results in inhibited adipogenesis, insulin sensitiveness, enhanced thermogenesis, and weight loss. However, AMPK limits lipolysis since AMPK is an enzyme in case of energy shortage
